lead nitrate
Ovis aries, Comparative Toxicogenomics Database, MeSH C017461

Effects on cell and tissue processes:
- lead nitrate results in decreased carbonate dehydratase activity, in Blood (PMID 29984873)
